microRNA: hsa-miR-8088
Species: Homo sapiens
Database: miRTarBase
Content: experimentally tested microRNA to target interactions; genes are those of the organism named

Weak evidence from HITS-CLIP, PMID 19536157 (1):
- KCNJ6 (potassium inwardly rectifying channel subfamily J member 6)

Weak evidence from HITS-CLIP, PMID 23824327 (4):
- ANK3 (ankyrin 3)
- ATCAY (ATCAY kinesin light chain interacting caytaxin)
- CENPM (centromere protein M)
- HSPA2 (heat shock protein family A (Hsp70) member 2)

Weak evidence from PAR-CLIP, PMID 20371350 (1):
CTCF

Weak evidence from PAR-CLIP, PMID 21572407 (2):
- ESCO2 (establishment of sister chromatid cohesion N-acetyltransferase 2)
- PABPC1 (poly(A) binding protein cytoplasmic 1)

Weak evidence from PAR-CLIP, PMID 23446348 (2):
- MON1B (MON1 vesicular trafficking associated B)
- RAP2C (RAP2C, member of RAS oncogene family)

Weak evidence from PAR-CLIP, PMID 24398324 (1):
- PABPC3 (poly(A) binding protein cytoplasmic 3)

Weak evidence from PAR-CLIP, PMID 26701625 (1):
- NACC1 (nucleus accumbens associated 1)
